Relations of Homo sapiens OR8J1 in Comparative Toxicogenomics Database, through Pathway Commons

OR8J1 is affected by all-trans-retinoic acid [PMID 33167477]; bisphenol A [PMID 31601247]; fulvestrant [PMID 31601247]; hydrogen peroxide [PMID 20044591]; paracetamol [PMID 26690555]; propanal [PMID 26079696].